# GPI14, Gpi14p (Saccharomyces cerevisiae S288c)

Lipid-related gene in the LIPID MAPS Proteome Database (LMP007061). Gene ID 853470. UniProt P47088.

Synonyms: PMH1
Alternate names: Gpi14p
EC Number: 2.4.1.-
Function: Mannosyltransferase involved in glycosylphosphatidylinositol-anchor biosynthesis. Transfers the first alpha-1,4-mannose to GlcN-acyl-PI during GPI precursor assembly. Required for cell wall integrity. {ECO:0000269 PubMed:16134120}.
Pathway: Glycolipid biosynthesis; glycosylphosphatidylinositol- anchor biosynthesis.
Similarity: Belongs to the PIGM family. {ECO:0000305}.
Subcellular Location: Endoplasmic reticulum membrane {ECO:0000269 PubMed:14562095}; Multi-pass membrane protein {ECO:0000269 PubMed:14562095}.
KEGG pathways: Glycosylphosphatidylinositol(GPI)-anchor biosynthesis; Metabolic pathways
GO function: mannosyltransferase activity (ISS)
GO process: fungal-type cell wall organization (IMP); GPI anchor biosynthetic process (IMP); mannosylation (ISS)
GO component: endoplasmic reticulum membrane (ISS); integral component of membrane (IEA)
Domains: Mannosyltransferase, DXD